Caption: Illustration of the generation of ROS at various steps in the melanin synthetic pathway. Reproduced with permission [184]. Copyright 2014, Elsevier. Note: 5,6-DHI represents 5,6-Dihydroxyindole, 5,6-DHICA represents 5,6-dihydroxyindole-2-carboxylic acid, and GSH represents glutathione
Paper: An Outlook on Platinum-Based Active Ingredients for Dermatologic and Skincare Applications. Shining Li, et al. Nanomaterials (Basel). 2024 Aug;14(15). PMC11314049, F11
Pathway figure: Illustration of the generation of ROS at various steps in the melanin synthetic pathway
